Organism: Homo sapiens

Regulation collected from pathway and interaction resources:
FOXP3 (Forkhead box protein P3) regulates transcription of [this gene product] [HTRIdb; PMID 20554955]

Target: CLLU1-AS1
Identifier: Q5K130
Protein name: Putative uncharacterized protein CLLU1-AS1